Repetitive sequences in P. falciparum proteins

Organism: Plasmodium falciparum 3D7
Source: Malaria Parasite Metabolic Pathways (MPMP)

Category: Genetic Information Processing > Translation

Roles in the map and the genes that fill them:
- PF3D7_0930300: merozoite surface protein 1
- PF3D7_0206800: merozoite surface protein 2
- PF3D7_0207600: serine repeat antigen 5
- PF3D7_1035300: glutamate-rich protein GLURP
- PF3D7_1036400: liver stage antigen 1
- PF3D7_0318200: DNA-directed RNA polymerase II subunit RPB1
- PF3D7_0831800: histidine-rich protein II
- PF3D7_1222600: AP2 domain transcription factor AP-G
- PF3D7_1370300
- PF3D7_0304600: circumsporozoite (CS) protein
- PF3D7_0935900: ring-exported protein 1
- PF3D7_0501300
- PF3D7_1149000
- PF3D7_0401800: Plasmodium exported protein (PHISTb), unknown function
- PF3D7_0102200: ring-infected erythrocyte surface antigen
- PF3D7_0113000: glutamic acid-rich protein
- PF3D7_0201900: erythrocyte membrane protein 3
- PF3D7_0202000
- PF3D7_0402000: Plasmodium exported protein (PHISTa), unknown function
- PF3D7_0500800
- PF3D7_0532400: lysine-rich membrane-associated PHISTb protein
- PF3D7_1102300: Plasmodium exported protein, unknown function
- PF3D7_1148700: Plasmodium exported protein (PHISTc), unknown function gametocyte exported protein 12
- PF3D7_1201000: Plasmodium exported protein (PHISTb), unknown function
- PF3D7_1476200
- PF3D7_1301400
